Curated chemical-gene interactions, Comparative Toxicogenomics Database
Organism: Rattus norvegicus

Interactions in context:
- the compound inhibits the reaction [thallium nitrate analog results in increased activity of CASP3 protein] (PMID 19371624)
- the compound inhibits the reaction [thallium nitrate results in increased activity of CASP3 protein] (PMID 19371624)

Compound: acetyl-aspartyl-glutamyl-valyl-aspartic acid p-nitroanilide (MeSH C430230)
